Pathway figure: A mechanism used by MDV to disable the ATR-Chk1 pathway via activation of STAT3
Paper: Marek's Disease Virus Disables the ATR-Chk1 Pathway by Activating STAT3. Xue Lian, et al. J Virol. 2019 May 1;93(9):e02290-18. PMC6475774, F7
Possible Homo sapiens genes, matched automatically to the figure's text: CHEK1, ATR, STAT3

Caption: A mechanism used by MDV to disable the ATR-Chk1 pathway via activation of STAT3. MDV infection induces DNA damage, which can activate the ATR-Chk1 pathway. MDV replication was promoted when the ATR-Chk1 pathway was blocked using the ATR inhibitor VE-821. In contrast, MDV replication was suppressed by ATR-Chk1 pathway activation caused by the ATR activator HU. The phosphorylation of Chk1 was also attenuated by MDV infection through STAT3 activation. Together, these data suggest that MDV infection inhibits the phosphorylation of Chk1 to subsequently promote viral replication, the underlying mechanism of which is related to STAT3 activation.
